Reaction: acetyl-CoA + N-acetyl-beta-neuraminate = N-acetyl-7-O-acetylneuraminate + CoA
Mass and charge balanced.
Compounds:
- acetyl-CoA (MNXM1104266; chebi:57288), C23H34N7O17P3S, charge -4, SMILES CC(=O)SCCNC(=O)CCNC(=O)[C@H](O)C(C)(C)COP(=O)([O-])OP(=O)([O-])OC[C@H]1O[C@@H](N2C=NC3=C2N=CN=C3N)[C@H](O)[C@@H]1OP(=O)([O-])[O-]
- N-acetyl-beta-neuraminate (MNXM1106047; chebi:58705), C11H18NO9, charge -1, SMILES CC(=O)N[C@H]1[C@H]([C@H](O)[C@H](O)CO)O[C@](O)(C(=O)[O-])C[C@@H]1O
- N-acetyl-7-O-acetylneuraminate (MNXM1369652; metacycM:CPD-1803), C13H20NO10, charge -1, SMILES CC(=O)N[C@H]1[C@H]([C@H](OC(C)=O)[C@H](O)CO)O[C@](O)(C(=O)[O-])C[C@@H]1O
- CoA (MNXM727276; chebi:57287), C21H32N7O16P3S, charge -4, SMILES CC(C)(COP(=O)([O-])OP(=O)([O-])OC[C@H]1O[C@@H](N2C=NC3=C2N=CN=C3N)[C@H](O)[C@@H]1OP(=O)([O-])[O-])[C@@H](O)C(=O)NCCC(=O)NCCS

The same reaction in each source database:
- ModelSEED: Acetyl-CoA + N-Acetyl-beta-neuraminate = CoA + N-Acetyl-7-O-acetylneuraminate

Names: Acetyl-CoA:N-acetylneuraminate 7-O-acetyltransferase; R01807; N-acetylneuraminate 9-O-acetyltransferase
EC numbers: 2.3.1.45 (N-acetylneuraminate 9-O-acetyltransferase)
Source identifiers: ModelSEED rxn15261
MetaNetX MNXR173251
